Pathway: gluconeogenesis
Organism: Methanocaldococcus jannaschii (strain ATCC 43067 / DSM 2661 / JAL-1 / JCM 10045 / NBRC 100440) (Methanococcus jannaschii)

Class: Carbohydrate biosynthesis

Member: Fructose-1,6-bisphosphate aldolase/phosphatase, gene fbp (MJ0299), UniProt Q57747, EC 3.1.3.11, 4.1.2.13
  beta-D-fructose 1,6-bisphosphate + H2O = beta-D-fructose 6-phosphate + phosphate [RHEA:11064]
  beta-D-fructose 1,6-bisphosphate = D-glyceraldehyde 3-phosphate + dihydroxyacetone phosphate [RHEA:14729]
  Cofactors: Mg(2+)
  Evidence for the pathway: by sequence model
Member: Glucose-6-phosphate isomerase, gene pgi (MJ1605), UniProt Q59000, EC 5.3.1.9
  alpha-D-glucose 6-phosphate = beta-D-fructose 6-phosphate [RHEA:11816]
  Regulation: Competively inhibited by 6-phosphogluconate and erythrose 4-phosphate.
  Location: Cytoplasm
  Function: Catalyzes the isomerization of glucose-6-P to fructose-6-P.
  Evidence for the pathway: by sequence model
Member: Probable phosphoenolpyruvate synthase, gene ppsA (MJ0542), UniProt Q57962, EC 2.7.9.2
  pyruvate + ATP + H2O = phosphoenolpyruvate + AMP + phosphate + 2 H(+) [RHEA:11364]
  Cofactors: Mg(2+)
  Function: Catalyzes the phosphorylation of pyruvate to phosphoenolpyruvate.
Member: Pyruvate carboxylase subunit A, gene pycA (MJ1229), UniProt Q58626, EC 6.4.1.1
  hydrogencarbonate + pyruvate + ATP = oxaloacetate + ADP + phosphate + H(+) [RHEA:20844]
  Cofactors: Mg(2+), Mn(2+), Co(2+)
  Regulation: Inhibited by magnesium, when its concentration exceeded the ATP one, and by high concentration of ATP and alpha-ketoglutarate.
Member: Pyruvate carboxylase subunit B, gene pycB (MJ1231), UniProt Q58628, EC 6.4.1.1
  hydrogencarbonate + pyruvate + ATP = oxaloacetate + ADP + phosphate + H(+) [RHEA:20844]
  Cofactors: Mg(2+), Mn(2+), Co(2+)
  Regulation: Inhibited by magnesium, when its concentration exceeded the ATP one, and by high concentration of ATP and alpha-ketoglutarate.
  Function: Pyruvate carboxylase catalyzes a 2-step reaction, involving the ATP-dependent carboxylation of the covalently attached biotin in the first step and the transfer of the carboxyl group to pyruvate in the second.
Member: Triosephosphate isomerase, gene tpiA (MJ1528), UniProt Q58923, EC 5.3.1.1
  D-glyceraldehyde 3-phosphate = dihydroxyacetone phosphate [RHEA:18585] PMID:17242514
  Location: Cytoplasm
  Evidence for the pathway: by sequence model
